One subsystem of iEC1368_DH5a, a genome-scale metabolic model of Escherichia coli DH5[alpha]: 2 reactions and 1 gene.
The model file names no subsystems; reactions are grouped by the subsystem or pathway that their identifiers have in BiGG, VMH, KEGG or MetaCyc, so a group may be only a fragment of its pathway.

1. D Galactosamine 6 phosphate isomerase
   N Acetyl D galactosamine 6 phosphate + H2O -> D Galactosamine 6 phosphate + Ammonium  (cytosol)
   Genes: AgaI [locus_1693]

2. N Acetyl D Galactosamine 6 phosphate isomerase, EC 5.3.1.-
   D Galactosamine 6 phosphate + H2O -> Ammonium + D-Tagatose 6-phosphate  (cytosol)
   Genes: AgaI [locus_1693]

Subsystem: Alternate Carbon source